Dsg3
Organism: Mus musculus
Protein name: Desmoglein-3

Receptors in cell-cell communication lists:
1. Dsc1 (Desmocollin-1): listed by ConnectomeDB2025; inferred from the human pair; PMID 27298358
2. Dsc2 (Desmocollin-2): listed by ConnectomeDB2025; inferred from the human pair; PMID 27298358
3. Dsg3 (Desmoglein-3): listed by ConnectomeDB2025; inferred from the human pair; PMID 21098030